(5R)-hydroxy-beta-trans-bergamotene + O2 = (3S)-3-[2-methyl-3-(3-methylbut-2-en-1-yl)oxiran-2-yl]-4-methylidenecyclohexan-1-one + H2O
Rhea reaction RHEA:74699

Participants:
- (5R)-hydroxy-beta-trans-bergamotene [(5R)-hydroxy-β-trans-bergamotene]: CHEBI:193167; formula C15H24O, charge 0; SMILES C=C1CC[C@@]2(O)C[C@@H]1[C@]2(C)CCC=C(C)C
- O2 [dioxygen]: CHEBI:15379; formula O2, charge 0; SMILES O=O
- (3S)-3-[2-methyl-3-(3-methylbut-2-en-1-yl)oxiran-2-yl]-4-methylidenecyclohexan-1-one: CHEBI:193168; formula C15H22O2, charge 0; SMILES C=C1CCC(=O)C[C@@H]1C1(C)OC1CC=C(C)C
- H2O [water]: CHEBI:15377; formula H2O, charge 0; SMILES O
Reaction SMILES (left to right): C=C1CC[C@@]2(O)C[C@@H]1[C@]2(C)CCC=C(C)C.O=O>>[H][C@]1(C2(C)OC2CC=C(C)C)CC(=O)CCC1=C.[H]O[H]
Status: approved, chemically balanced.
Cross-references: MetaCyc RXN-23551; KEGG R13119
Comment: RHEA:74699 part of RHEA:74591

Literature: PMID:24568283
